SAS3 (SGD:S000000148)
GO-CAM causal activity model. Organism: Saccharomyces cerevisiae S288C.

Annotated activities:
- SAS3 has histone acetyltransferase activity [direct assay: PMID 10817755]
- SAS3 acts in silent mating-type cassette heterochromatin formation [mutant phenotype: PMID 11731479]
- SAS3 acts in subtelomeric heterochromatin formation [mutant phenotype: PMID 11731479]
- SAS3 has zinc ion binding [automatically integrated combinatorial: PMID 30358795]
Other statements:
- SAS3 (part of NuA3 histone acetyltransferase complex) [direct assay: PMID 17157260]
- SAS3 (part of NuA3a histone acetyltransferase complex) [direct assay: PMID 25104842]
- SAS3 (part of NuA3b histone acetyltransferase complex) [direct assay: PMID 25104842]